Isopentenyl diphosphate biosynthesis via mevalonate pathway in Methanopyrus kandleri (strain AV19 / DSM 6324 / JCM 9639 / NBRC 100938)

Class: Isoprenoid biosynthesis

Member: Phosphomevalonate dehydratase small subunit, gene MK1486, UniProt Q8TVA6, EC 4.2.1.182
  (R)-5-phosphomevalonate => (2E)-3-methyl-5-phosphooxypent-2-enoate + H2O [RHEA:78975]
  Evidence for the pathway: by similarity
